Reaction: D-alanine (MNXM1105731) + two disacharide linked murein units, pentapeptide crosslinked tetrapeptide (A2pm->D-ala) (middle of chain) (MNXM88338) = 4 H(+) (MNXM1) + Two linked disacharide pentapeptide murein units (uncrosslinked, middle of chain) (MNXM741014)
Mass and charge balanced.

The same reaction in each source database:
- BiGG: D-Alanine + Two disacharide linked murein units, pentapeptide crosslinked tetrapeptide (A2pm->D-ala) (middle of chain) = Two linked disacharide pentapeptide murein units (uncrosslinked, middle of chain)

Names: Murein crosslinking transpeptidase 1A:(A2pm->D-ala) (periplasm)

Source identifiers: BiGG MCTP1Aex, BiGG MCTP1App
MetaNetX MNXR145560
